Adk1p facilitates pre-RC assembly
Organism: Saccharomyces cerevisiae S288C
Type: Gene Ontology causal activity model

Activities:
1. DNA replication origin binding, enabled by ADK1 [PMID 20659900]
   part of: pre-replicative complex assembly [PMID 20659900]

Gene products: ADK1